# beta-galactooligosaccharide degradation locus of Bifidobacterium animalis subsp. lactis (PUL0273)

Experimentally studied polysaccharide utilization locus (dbCAN-PUL).
Substrate: beta-galactooligosaccharide
Direction: degradation
Organism: Bifidobacterium animalis subsp. lactis
Genome: CP001515.1, 574340-581311
Loci: balac_0483-balac_0487
Evidence: RT-qPCR
PMID: 23663691
CAZyme families: GH42
Paper: Transcriptional analysis of oligosaccharide utilization by Bifidobacterium lactis Bl-04. 23663691, BMC Genomics. 2013 May 10;14:312. doi: 10.1186/1471-2164-14-312.

BACKGROUND: Probiotic bifidobacteria in combination with prebiotic carbohydrates have documented positive effects on human health regarding gastrointestinal disorders and improved immunity, however the selective routes of uptake remain unknown for most candidate prebiotics. The differential transcriptomes of Bifidobacterium animalis subsp. lactis Bl-04, induced by 11 potential prebiotic oligosaccharides were analyzed to identify the genetic loci involved in the uptake and catabolism of alpha- and beta-linked hexoses, and beta-xylosides. RESULTS: The overall transcriptome was modulated dependent on the type of glycoside (galactosides, glucosides or xylosides) utilized. Carbohydrate transporters of the major facilitator superfamily (induced by gentiobiose and beta-galacto-oligosaccharides (GOS)) and ATP-binding cassette (ABC) transporters (upregulated by cellobiose, GOS, isomaltose, maltotriose, melibiose, panose, raffinose, stachyose, xylobiose and beta-xylo-oligosaccharides) were differentially upregulated, together with glycoside hydrolases from families 1, 2, 13, 36, 42, 43 and 77. Sequence analysis of the identified solute-binding proteins that determine the specificity of ABC transporters revealed similarities in the breadth and selectivity of prebiotic utilization by bifidobacteria. CONCLUSION: This study identified the differential gene expression for utilization of potential prebiotics highlighting the extensive capabilities of Bifidobacterium lactis Bl-04 to utilize oligosaccharides. Results provide insights into the ability of this probiotic microbe to utilize indigestible carbohydrates in the human gastrointestinal tract.

Genes in order:

Balac_0483, 1-1344 (-): transporter, TC 3.A.1.1.44
Balac_0484, 1590-3677 (-): CAZyme, GH42
Balac_0485, 3719-4699 (-): transporter, TC 3.A.1.1.48
Balac_0486, 4719-5687 (-): transporter, TC 3.A.1.1.48
Balac_0487, 5974-6972 (+): transcription factor, LacI,DBD-SUPERFAMILY + 0036955